O-D-MANNOSYL-PROTEIN (cpd27692) in ModelSEED biochemistry

formula C9H15NO7R3, charge 1; SMILES *[NH2+][C@H](C(*)=O)C(*)O[C@H]1O[C@H](CO)[C@@H](O)[C@H](O)[C@@H]1O

Synonyms: a 3-O-(alpha-D-mannosyl)-(Ser/Thr)-[protein]; a [protein]-O-D-mannosyl-(L-serine/L-threonine)

MetaCyc O-D-MANNOSYL-PROTEIN

Formed in:
- CPD-171 + General-Protein-Substrates <=> DOLICHOLP + O-D-MANNOSYL-PROTEIN (rxn17495, EC 2.4.1.109)
- CPD-171 + Protein-L-serine-or-L-threonine <=> H+ + DOLICHOLP + O-D-MANNOSYL-PROTEIN (rxn46652, EC 2.4.1.109)
Consumed in:
- UDP-N-acetylglucosamine + O-D-MANNOSYL-PROTEIN <=> UDP + H+ + GlcNAc-b2-O-D-mannosyl-Protein (rxn42496, EC 2.4.1.M30)
- GDP-mannose + O-D-MANNOSYL-PROTEIN <=> GDP + H+ + Man-12-Man-Proteins (rxn43362)
- UDP-N-acetylglucosamine + O-D-MANNOSYL-PROTEIN <=> UDP + H+ + bGlucNAc-14-Man-R (rxn44611, EC 2.4.1.312)